Caption: The AMIGO2–PDK1–Akt signaling pathway. (A) This model proposes that the direct binding of AMIGO2 to the PDK1 PH domain enhanced the activation of PDK1 and Akt in the plasma membrane, which resulted in increased EC viability, adhesion, migration, and angiogenesis. (B) Loss of AMIGO2 attenuated the phosphorylation of PDK1 and Akt and EC survival and adhesion. (C) PTD-A2, a specific peptide in the C-terminal region of AMIGO2, effectively abrogated the phosphorylation of PDK1 and Akt, cell survival, OIR-induced angiogenesis, tumor angiogenesis, and tumor growth. P, phosphorylation.
Paper: AMIGO2, a novel membrane anchor of PDK1, controls cell survival and angiogenesis via Akt activation. Hyojin Park, et al. J Cell Biol. 2015 Nov 9;211(3):619-637. PMC4639856, F10
Pathway figure: The AMIGO2–PDK1–Akt signaling pathway
